(3Z,5E)-dodeca-3,5-dienoyl-CoA (cpd31823) in ModelSEED biochemistry

formula C33H50N7O17P3S, charge -4, mass 941.776; SMILES CCCCCC/C=C/C=C\CC(=O)SCCNC(=O)CCNC(=O)[C@H](O)C(C)(C)COP(=O)([O-])OP(=O)([O-])OC[C@H]1O[C@@H](n2cnc3c(N)ncnc32)[C@H](O)[C@@H]1OP(=O)([O-])[O-]; InChIKey ARQUZFJQPYWSSL-NBLUIMTHSA-J

Synonyms: (3Z,5E)-dodec-3,5-dienoyl-CoA; (3Z,5E)-dodecadienoyl-CoA; 3-cis, 5-trans-dodecadienoyl-CoA

MetaCyc CPD-15688; ChEBI 156333

Consumed in:
- (3Z,5E)-dodeca-3,5-dienoyl-CoA <=> (2E,5E)-dodeca-2,5-dienoyl-CoA (rxn41878)
- Acetyl-CoA + (3Z,5E)-dodeca-3,5-dienoyl-CoA <=> CoA + 5-cis, 7-trans-3-oxo-tetradecadienoyl-CoA (rxn44515)
- H2O + (3Z,5E)-dodeca-3,5-dienoyl-CoA => CoA + H+ + (3Z,5E)-dodecadienoate (rxn55805)